Ntrk3 (neurotrophic receptor tyrosine kinase 3)
Rattus norvegicus, PhosphoSitePlus regulatory sites

Protein type: EC 2.7.10.1; KINASE; Kinase, protein; Membrane protein, integral; Protein kinase, TK; Protein kinase, tyrosine (receptor)
UniProt: Q03351

Modified sites with a known effect (2):
- Y516 phosphorylation: PVIENPQyFRQGHNC | function: molecular association, regulation | protein binding: PLCG1 (induced); SHC1 (induced) | PMID 7657612
- Y859 phosphorylation: LGKATPIyLDILG__ | function: molecular association, regulation | protein binding: PLCG1 (induced); SHC1 (induced) | PMID 7657612
